Phosphatidylcholine Biosynthesis PC(11M3/9D5) (SMP0030290, PW031172)

Organism: Homo sapiens
Category: Metabolite Pathway / Metabolic

Description
Phosphatidylcholines (PC) are a class of phospholipids that incorporate a phosphocholine headgroup into a diacylglycerol backbone. They are the most abundant phospholipid in eukaryotic cell membranes and has both structural and signalling roles. In eukaryotes, there exist two phosphatidylcholine biosynthesis pathways: the Kennedy pathway and the methylation pathway. The Kennedy pathway begins with the direct phosphorylation of free choline into phosphocholine followed by conversion into CDP-choline and subsequently phosphatidylcholine. It is the major synthesis route in animals. The methylation pathway involves the 3 successive methylations of phosphatidylethanolamine to form phosphatidylcholine. The first reaction of the Kennedy pathway involves the cytosol-localized enzyme choline/ethanolamine kinase catalyzing the conversion of choline into phosphocholine. Second, choline-phosphate cytidylyltransferase, localized to the endoplasmic reticulum membrane, catalyzes the conversion of phosphocholine to CDP-choline. Last, choline/ethanolaminephosphotransferase catalyzes phosphatidylcholine biosynthesis from CDP-choline. It requires either magnesium or manganese ions as cofactors. A parallel Kennedy pathway forms phosphatidylethanolamine from ethanolamine - the only difference being a different enzyme, ethanolamine-phosphate cytidylyltransferase, catalyzing the second step. Phosphatidylethanolamine is also synthesized from phosphatidylserine in the mitochondrial membrane by phosphatidylserine decarboxylase. Phosphatidylethanolamine funnels into the methylation pathway in which phosphatidylethanolamine N-methyltransferase (PEMT) then catalyzes three sequential N-methylation steps to convert phosphatidylethanolamine to phosphatidylcholine. PEMT uses S-adenosyl-L-methionine as a methyl donor.

Reactions
1. PS(11M3/9D5) => Carbon dioxide + PE(11M3/9D5); catalyst: Phosphatidylserine decarboxylase proenzyme (PISD)
2. PE(11M3/9D5) + S-Adenosylmethionine => S-Adenosylhomocysteine + PE-NMe(11M3/9D5); catalyst: Phosphatidylethanolamine N-methyltransferase (PEMT)
3. PE-NMe(11M3/9D5) + S-Adenosylmethionine => PE-NMe2(11M3/9D5) + S-Adenosylhomocysteine; catalyst: Phosphatidylethanolamine N-methyltransferase (PEMT); EC 2.1.1.71
4. PE-NMe2(11M3/9D5) + S-Adenosylmethionine => S-Adenosylhomocysteine + PC(11M3/9D5); catalyst: Phosphatidylethanolamine N-methyltransferase (PEMT); EC 2.1.1.71
5. Ethanolamine + Adenosine triphosphate => Adenosine diphosphate + Hydrogen Ion + O-Phosphoethanolamine; catalyst: Choline kinase alpha (CHKA); EC 2.7.1.82
6. Cytidine triphosphate + O-Phosphoethanolamine => CDP-Ethanolamine + Pyrophosphate; catalyst: Ethanolamine-phosphate cytidylyltransferase (PCYT2); EC 2.7.7.14
7. CDP-Ethanolamine + DG(11M3/9D5/0:0) => Cytidine monophosphate + PE(11M3/9D5); catalyst: Choline/ethanolaminephosphotransferase 1 (CEPT1)
8. Choline + Adenosine triphosphate => Adenosine diphosphate + Phosphorylcholine; catalyst: Choline kinase alpha (CHKA)
9. Cytidine triphosphate + Phosphorylcholine => CDP-Choline + Pyrophosphate; catalyst: Choline-phosphate cytidylyltransferase A (PCYT1A); EC 2.7.7.15
10. DG(11M3/9D5/0:0) + CDP-Choline => Cytidine monophosphate + PC(11M3/9D5) + Hydrogen Ion; catalyst: Choline/ethanolaminephosphotransferase 1 (CEPT1)

Proteins
Phosphatidylethanolamine N-methyltransferase (PEMT, Q9UBM1); Phosphatidylserine decarboxylase proenzyme (PISD, Q9UG56); Ethanolamine-phosphate cytidylyltransferase (PCYT2, Q99447); Choline/ethanolaminephosphotransferase 1 (CEPT1, Q9Y6K0); Choline kinase alpha (CHKA, P35790); Choline-phosphate cytidylyltransferase A (PCYT1A, P49585)

Metabolites
Adenosine diphosphate; Adenosine triphosphate; CDP-Choline; CDP-Ethanolamine; Carbon dioxide; Choline; Cytidine monophosphate; Cytidine triphosphate; DG(11M3/9D5/0:0); Ethanolamine; Hydrogen Ion; O-Phosphoethanolamine; PC(11M3/9D5); PE(11M3/9D5); PE-NMe(11M3/9D5); PE-NMe2(11M3/9D5); PS(11M3/9D5); Phosphorylcholine; Pyrophosphate; S-Adenosylhomocysteine; S-Adenosylmethionine

References
PMID 19915674, PMID 22791820, PMID 10893425, PMID 24387990, PMID 24387991, PMID 7918629, PMID 9083101, PMID 14702039